# L-Mimosine
KEGG compound C04771
Also called: Leucenol; (S)-2-Amino-3-(3-hydroxy-4-oxo-4H-pyridin-1-yl)propanoate

## Properties
Formula: C8H10N2O4
Exact mass: 198.0641
Mol weight: 198.18

## Reactions
L-Mimosine + H2O <=> 3-Hydroxy-4H-pyrid-4-one + Pyruvate + Ammonia (R04350, EC 4.3.3.8)
L-Mimosine <=> 3-Hydroxy-4H-pyrid-4-one + Dehydroalanine (R13116, EC 4.3.3.8)

## Cross-references
CAS: 500-44-7
PubChem: 7336
ChEBI: 29063
KNApSAcK: C00001383
PDB-CCD: MMS[PDBj]
J-GLOBAL: J9.396C
